Rivaroxaban Action Pathway (SMP0126439, PW128037)

Organism: Homo sapiens
Category: Drug Action

Proteins
Coagulation factor VII (F7, P08709); Tissue factor (F3, P13726); Coagulation factor IX (F9, P00740); Prothrombin (F2, P00734); Coagulation factor VIII (F8, P00451); Coagulation factor V (F5, P12259); Coagulation factor X (F10, P00742); Plasminogen (PLG, P00747)

Compounds and other labels in the diagram
Calcium

Summary
Rivaroxaban is an anticoagulant that inhibits coagulation factor X, typically used to treat deep vein thrombosis (DVT) and pulmonary embolism (PE). Rivaroxaban is indicated for patients at high risk of DVT, PE and any other recurrent thrombotic events. Rivaroxaban is also indicated, in combination with aspirin, for reducing the risk of major cardiovascular events in patients with chronic coronary artery disease or peripheral artery disease. Rivaroxaban competitively inhibits free and clot-bound factor X. Coagulation factor X makes up a part of the prothrombinase complex that is responsible for the conversion of prothrombin to thrombin. Thrombin is a serine protease that is required to activate fibrinogen to fibrin, which creates the loose meshwork that eventually forms into a blood clot. Patients should avoid herbs and supplements with anticoagulant activity such as garlic, ginger, bilberry, danshen, piracetam and ginkgo biloba. In addition, St. John's Wort should also be avoided as it will decrease blood concentration levels of rivaroxaban.

References
PMID 32491434, PMID 19372258, PMID 12787532, PMID 6688357, PMID 2990550, PMID 14702039, PMID 2318848, PMID 3030813, PMID 14574404, PMID 6959130, PMID 668